Target: PARVA
Organism: Homo sapiens
Identifier: Q9NVD7
Protein name: Alpha-parvin

Regulation collected from pathway and interaction resources:
- ILK (Scaffold protein ILK) acts on PARVA [Adhesome, BioGRID, HINT, HPRD, IntAct, Lit-BM-17, PhosphoPoint, SPIKE, Wang; PMID 10592173, 11331308, 11694518, 12432066, 15284246, 16189514, 17353931, 17553790, 19798050, 21516116, 23612611, 23877428, 26186194, 22441983, 20005845, 25502805, 25852190, 26496610, 30367047, 32707033, 33961781, 35271311, 25416956, 31515488, 32296183, 23455922]
- MAP2K1 (Dual specificity mitogen-activated protein kinase kinase 1) acts on PARVA [HPRD, HPRD-phos, PhosphoPoint, PhosphoSite, phosphoELM; PMID 15353548, 18669648, 18691976, 19651622, 19664995, 20068231, 20166139]
- MAPK1 (Mitogen-activated protein kinase 1) activates PARVA [PhosphoSite, SIGNOR, iPTMnet; PMID 15353548, 22955285]
- TESK1 (Dual specificity testis-specific protein kinase 1) inhibits PARVA [Adhesome; PMID 15817463]
- AR (Androgen receptor) regulates transcription of PARVA [HTRIdb; PMID 20610535]
- FOXP3 (Forkhead box protein P3) regulates transcription of PARVA [HTRIdb; PMID 20554955]
- Phosphorylation at Ser4 by MAP2K1 [HPRD, KEA; PMID 15353548, 18691976, 19651622, 20068231]; MAPK1 [PhosphoSite, SIGNOR; PMID 22955285]
- Phosphorylation at Ser8 by MAP2K1 [HPRD, KEA; PMID 15353548, 18691976, 19651622, 20068231]; MAPK1 [PhosphoSite, SIGNOR; PMID 22955285]
- Phosphorylation at Ser14 by MAP2K1 [HPRD, KEA; PMID 15353548, 18669648, 19651622, 20166139]
- Phosphorylation at Thr16 by MAP2K1 [HPRD, KEA; PMID 15353548, 18669648, 19651622]
- Phosphorylation at Ser19 by MAP2K1 [HPRD, KEA; PMID 15353548, 18669648, 19651622, 19664995, 20166139]
- Binding partners, no direction known: ACTB [Adhesome, Wang; PMID 10592173, 11134073]; LIMS1 [Adhesome, HINT, HPRD; PMID 12432066, 26186194, 33961781]; MOCOS [HINT, IntAct; PMID 33961781, 21516116, 25416956]; PXN [Adhesome, HINT, HPRD, IntAct, Lit-BM-17, Wang; PMID 11134073, 11304546, 18940607, 18508764]

Intercellular roles and location: intracellular, intracellular intercellular related, plasma membrane, transmembrane